Alzheimer-related protein association network in AD-iPS26B neurons
Induced pluripotent stem cell-derived neuronal cells from a sporadic Alzheimer’s disease donor as a model for investigating AD-associated gene regulatory networks. Amir M Hossini, et al. BMC Genomics. 2015;16(1):84. PMC4344782, F10

Alzheimer-related protein association network in AD-iPS26B neurons. Protein association network retrieved from STRING v9 using genes from the Alzheimer disease pathway down-regulated in the AD-iPS26B neurons vs. H9 neurons comparison of one neuronal differentiation each. The network circles represent proteins. The lines between the circles show the functional association. Co-expression evidence: black, database evidence: light blue, textmining evidence: yellow, experimental evidence: purple, co-occurrence evidence: blue, neighborhood evidence: green, fusion evidence: red.

Text mining of the figure suggests these Homo sapiens genes: COX7A2, COX6C, COX6B1, COX6A1, NDUFS5, NDUFA3, COX7C, NDUFS4, NDUFB2, UQCRC1, NDUFA7, COX5B, NDUFAB1, NDUFA2, NDUFB5, NDUFB3, CYC1, COXFA4, COX7B, NDUFC2, NDUFA6, UQCRH, NDUFB7, NDUFV2, UQCRFS1, NDUFB6, SDHA, SNCA, GAPDH, APP, GSK3B, NAE1, CALM2, CALM3, ATP2A2
